Organism: Chloroflexus aggregans (strain MD-66 / DSM 9485)

Member: Pyridoxal 5'-phosphate synthase subunit PdxS, gene pdxS (Cagg_2936), UniProt B8G663, EC 4.3.3.6
  aldehydo-D-ribose 5-phosphate + D-glyceraldehyde 3-phosphate + L-glutamine = pyridoxal 5'-phosphate + L-glutamate + phosphate + 3 H2O + H(+) [RHEA:31507]
  Function: Catalyzes the formation of pyridoxal 5'-phosphate from ribose 5-phosphate (RBP), glyceraldehyde 3-phosphate (G3P) and ammonia. The ammonia is provided by the PdxT subunit. Can also use ribulose 5-phosphate and dihydroxyacetone phosphate as substrates, resulting from enzyme-catalyzed isomerization of RBP and G3P, respectively.
  Evidence for the pathway: by sequence model
Member: Pyridoxal 5'-phosphate synthase subunit PdxT, gene pdxT (Cagg_2937), UniProt B8G664, EC 4.3.3.6, 3.5.1.2
  aldehydo-D-ribose 5-phosphate + D-glyceraldehyde 3-phosphate + L-glutamine = pyridoxal 5'-phosphate + L-glutamate + phosphate + 3 H2O + H(+) [RHEA:31507]
  L-glutamine + H2O = L-glutamate + NH4(+) [RHEA:15889]
  Evidence for the pathway: by sequence model

Pathway: pyridoxal 5'-phosphate biosynthesis (cofactor biosynthesis) in Chloroflexus aggregans (strain MD-66 / DSM 9485).
